Regulon: NifA regulon
Species: Rhodospirillum centenum SW
Database: RegPrecise 3
Biological process: Nitrogen fixation
Regulator family: Fis
Regulator locus tag: RC1_3691
Regulog: NifA - Rhodospirillales
Regulator type: Transcription factor
Regulation mode: activator
Size: 22 genes in 5 operons
Method: comparative genomics reconstruction; positions are relative to the first gene's start codon

Regulated operons:
Operon nifB-fdxN-nifZ-nifT-sir2
  Sites: TGTCGGCTTCCCCACA at -157 (score 5.1); TGTCGCATCCCCGACA at -134 (score 5.5)
  nifB (RC1_3690): Nitrogenase FeMo-cofactor synthesis FeS core scaffold and assembly protein NifB
  fdxN (RC1_3689): 4Fe-4S ferredoxin, nitrogenase-associated
  nifZ (RC1_3688): Nitrogen fixation protein NifZ
  nifT (RC1_3687): Nitrogen fixation protein nifT
  sir2 (RC1_3686): Conserved hypothetical protein
Operon iscN-nifU-nifS
  Sites: TGTCGGGAATCCGACA at -158 (score 5.7); TGTCGCGTTGCCGACA at -122 (score 5.4)
  iscN (RC1_0480): Fe-S cofactor nitrogenase synthesis protein IscN
  nifU (RC1_0479): Iron-sulfur cluster assembly scaffold protein NifU
  nifS (RC1_0478): Cysteine desulfurase (EC 2.8.1.7), NifS subfamily
Operon nifV-nifW-fixB-fixA-fixC-fixX
  Sites: TGTCGTGAATGCGACA at -155 (score 5.3); TGTCGCATTCACGACA at -119 (score 5.3)
  nifV (RC1_3693): Homocitrate synthase (EC 2.3.3.14)
  nifW (RC1_3694): Nitrogenase-stabilizing/protective protein nifW
  fixB (RC1_3695): Electron transfer flavoprotein, beta subunit
  fixA (RC1_3696): Electron transfer flavoprotein, alpha subunit
  fixC (RC1_3697): Electron-transferring-flavoprotein dehydrogenase
  fixX (RC1_3698): Ferredoxin-like protein, FixX
Operon nifH-nifD-nifK-nifE-nifX-PF03270-PF05082
  Site: TGTCGCGTTTGCGACA at -192 (score 5.6)
  nifH (RC1_3683): Nitrogenase (molybdenum-iron) reductase and maturation protein NifH
  nifD (RC1_3682): Nitrogenase (molybdenum-iron) alpha chain (EC 1.18.6.1)
  nifK (RC1_3681): Nitrogenase (molybdenum-iron) beta chain (EC 1.18.6.1)
  nifE (RC1_3680): Nitrogenase FeMo-cofactor scaffold and assembly protein NifE
  nifX (RC1_3679): Nitrogenase FeMo-cofactor carrier protein NifX
  PF03270 (RC1_3678): Conserved hypothetical protein, probably related to nitrogen fixation protein
  PF05082 (RC1_3677): Conserved hypothetical protein, probably related to nitrogen fixation protein
Operon nifQ
  Sites: TGTCGGCAACGCGACA at -168 (score 5.4); TGTCGGATTCCCGACA at -132 (score 5.7)
  nifQ (RC1_0481): Nitrogenase FeMo-cofactor synthesis molybdenum delivery protein NifQ
